RNA-3-prime-P-cyclase-L-His-adenylate (cpd36353) in ModelSEED biochemistry

formula C16H19N8O7PR2, charge 0; SMILES *[NH2+][C@@H](Cc1cn(P(=O)([O-])OC[C@H]2O[C@@H](n3cnc4c(N)ncnc43)[C@H](O)[C@@H]2O)cn1)C(*)=O

Synonyms: a 5'-adenosyl [RNA 3'-phosphate cyclase]-Ntau-phosphono-L-histidine; an [RNA 3'-phosphate cyclase]-Ntau-(5'-adenylyl)-L-histidine

MetaCyc RNA-3-prime-P-cyclase-L-His-adenylate

Formed in:
- ATP + Protein-Histidines <=> PPi + H+ + RNA-3-prime-P-cyclase-L-His-adenylate (rxn41753)
Consumed in:
- 3 H+ + 3-Prime-Phosphate-Terminated-RNAs + RNA-3-prime-P-cyclase-L-His-adenylate <=> Protein-Histidines + RNA-with-3-prime-pp-5-prime-A-cap (rxn42472)